Copper
Anguilla anguilla, Comparative Toxicogenomics Database, MeSH D003300

Interactions in context:
- Copper promotes the reaction [AQP1 protein results in increased transport of Water] (PMID 19684221)
- Copper inhibits the reaction [AQP3 protein results in increased transport of Water] (PMID 19684221)
- [beta-Naphthoflavone co-treated with Copper] results in decreased activity of CAT protein (PMID 16735051)
- [beta-Naphthoflavone co-treated with Copper] results in decreased activity of GSR protein (PMID 16735051)
